DUSP19 (dual specificity phosphatase 19)
Homo sapiens, DEPOD

Protein substrates and sites (1):
- MAPK9 (mitogen-activated protein kinase 9): (in vitro); PMID 11959861
